# Benign Neoplasm
Organism: Homo sapiens
Source: DisGeNet, disease

Members (63):
ABCB1, AHR, AKR1B10, APOBEC3A, APOBEC3B, ARHGAP45, ATF2, ATM, BIRC6, BRCA1, CAPN1, CAT, CDKN2A, CITED2, CSF1R, DLC1, DNAJC10, ENOX2, EPHA2, ERCC1, FASN, GLP1R, GPR55, GPX3, GSTO1, GSTT1, HMGA2, HSF1, ID1, IL18, IL1B, IL2, KCNH2, KDM6A, KRAS, LCN2, LIN28A, LIN28B, LTF, MSLN, MYC, NAT1, NOS3, NQO1, OCLN, PDIA3, PLAUR, PLEKHS1, PPARA, PTGS2
SKP2, SLC5A5, SOD2, SRF, SST, TERT, TNFRSF10A, TOP1, TRPV1, VDR, VEGFA, WDR74, YY1